4-phenyl-2-propionamidotetraline
Homo sapiens, Comparative Toxicogenomics Database, MeSH C114459

4-phenyl-2-propionamidotetraline binds to protein:
- MTNR1A, MTNR1B (PMID 22047556)

Effects on cell and tissue processes:
- 4-phenyl-2-propionamidotetraline inhibits the reaction [Melatonin results in decreased apoptotic process], in HL-60 Cells (PMID 14521627)
